Pathway figure: Molecular mapping of HFD-induced liver inflammation and metabolic dysregulation HFD induced liver steatosis through activating key inflammatory and lipid metabolism genes
Paper: Integrated profiling of adiponectin and cytokine signaling pathways in high-fat diet-induced MASLD reveals early markers of disease progression. Rabia Johnson, et al. Sci Rep. 2025;15(NA). PMC12137631, F4
Automatic matches of the figure's words to Homo sapiens gene names (unchecked): LPL, ABCG1, SREBF1, SCD, PPARG, IRS1, PIK3CA, INSR, PIK3R1, CXCL16, NFKB1, TNF

Caption: Molecular mapping of HFD-induced liver inflammation and metabolic dysregulation HFD induced liver steatosis through activating key inflammatory and lipid metabolism genes. Search Tool for the Retrieval of Interacting Genes/Proteins analysis (STRING) analysis confirmed the major interaction of Peroxisome Proliferator-Activated Receptor Gamma (Pparγ) with proinflammatory cytokines, including tumour necrosis factor-α (Tnf-α), Interferon-gamma γ (Ifn-γ), interleukin2/1β/6 (ll-2, Il-1β, Il-6), leading to the initiation of Nuclear Factor kappa-light-chain-enhancer of activated B cells (Nf-kb) regulation. PPARγ also enhanced the expression of proteins linked to lipid absorption, TG storage, and the development of lipid droplets, such as fatty acid binding protein (Fabp). Transcription factors that play a role in lipid metabolism and glucose homeostasis, such as sterol regulatory element binding transcription factor 1 (Srebf1), stearoyl-CoA desaturase 1 (Scd1) and Pparγ were linked to key processes in the insulin signalling pathway (Insulin receptor substrate-1 (Insr1), Phosphatidylinositol 3-kinase, catalytic alpha polypeptide (Pik3ca), Phosphatidylinositol 3-kinase, regulatory subunit 1 alpha (Pi3k3r1), glucose transport (Solute Carrier Family 2, member 2 (Slc2a2)/Glut2) and inflammation. Interferon-gamma (Ifn-γ) is a major proinflammatory cytokine that promotes fibrogenesis in the liver by activating hepatic stellate cells, which are involved in fibrosis formation. It has been well reported that Ifn-γ induces a cytokine storm that results in the progression of liver fibrosis49
